MNXR120526: maleylpyruvate hydrolase

Reaction: 2-methylmaleate (MNXM1371056) + H(+) (MNXM1) + pyruvate (MNXM23) = (2E)-3-methyl-4,6-dioxohept-2-enedioate (MNXM163950) + H2O (WATER)
Mass and charge balanced.
Compounds:
- 2-methylmaleate (MNXM1371056; chebi:30719), C5H4O4, charge -2, SMILES C/C(=C/C(=O)[O-])C(=O)[O-]
- H(+) (MNXM1; mnx:PROTON), H, charge 1, SMILES [H+]
- pyruvate (MNXM23; chebi:15361), C3H3O3, charge -1, SMILES CC(=O)C(=O)[O-]
- (2E)-3-methyl-4,6-dioxohept-2-enedioate (MNXM163950; metacycM:CPD-18273), C8H6O6, charge -2, SMILES C/C(=C\C(=O)[O-])C(=O)CC(=O)C(=O)[O-]
- H2O (WATER; mnx:WATER), H2O, charge 0, SMILES [H]O[H]
EC numbers: 3.7.1.23 (maleylpyruvate hydrolase)

The same reaction in each source database:
- MetaCyc RXN-16948: (2E)-3-methyl-4,6-dioxohept-2-enedioate + H2O => citraconate + pyruvate + H+
- ModelSEED rxn47552: H2O + (2E)-3-methyl-4,6-dioxohept-2-enedioate = Pyruvate + H+ + Citraconate
